Text mining of the figure suggests these Homo sapiens genes: CTNNB1, BAX, CASP3, BMP2, GATA6, FGF10, SHH
Text mining of the figure suggests these Mus musculus genes: oh, Ctnnb1, Bax, Casp3, Bmp2, Gata6, Fgf10, Shh

Caption: Simplified glucocorticoid receptor (GR) signaling pathway. Examples of the endogenous ligand (cortisol) and a synthetic ligand (dexamethasone) are presented in the top panels. The pathway’s direct or indirect modulation of gene expression and protein abundance associated with orofacial clefts is shown in the white box. FKBP51, FK506 binding protein 51 (representing immunophilins). GRE, glucocorticoid response element. HSP90, heat shock protein 90.
Paper: Environmental mechanisms of orofacial clefts. Michael A. Garland, et al. Birth Defects Res. ;112(19):1660-1698. PMC7902093, F3
Pathway figure: Environmental mechanisms of orofacial clefts
